Organism: Aliivibrio fischeri (strain ATCC 700601 / ES114) (Vibrio fischeri)

Sub-pathway: glutathione from L-cysteine and L-glutamate
Step 1 of 2: Glutamate--cysteine ligase, gene gshA (VF_0543), UniProt Q5E7F8, EC 6.3.2.2
  L-cysteine + L-glutamate + ATP = gamma-L-glutamyl-L-cysteine + ADP + phosphate + H(+) [RHEA:13285]
  Evidence for the pathway: by sequence model

Pathway: glutathione biosynthesis (sulfur metabolism) in Aliivibrio fischeri (strain ATCC 700601 / ES114) (Vibrio fischeri).
